Organism: Arabidopsis thaliana
Source: AraCyc PMN 17

Reaction steps:
1. H+ + prephenate <=> 3-phenyl-2-oxopropanoate + H2O + CO2 (EC 4.2.1.51)
   enzyme: Arogenate dehydratase/prephenate dehydratase 2, chloroplastic, encoded by AT3G07630; evidence: PMID 16415218, 17726025. Note: There are six genes in the Arabidopsis genome previously predicted as prephenate dehydratase based on sequence similarity. Warpeha et al.[PMID 16415218] demonstrated that PD1, encoded by one of the six genes, has prephenate dehydratase activity in vitro. However arogenate was not tested as an alternative substrate in that study. Thus it was not clear whether or not prephenate is the preferred substrate. Subsequently, Cho et al.[PMID 17726025] expressed all six genes in E. coli and analyzed enzyme activities of the recombinant proteins. It was shown that three of them (AT2G27820, AT3G44720, At5G22630) lack any detectable activity towards prephenate, and the other three had significantly higher activity with arogenate than prephenate. The catalytic efficiency (Kcat/Km) for arogenate was 98-, 28- and 32-fold higher than that of prephenate when tested with AT1G08250, AT1G11790 and At3G07630, respectively. Consequently all six genes were re-annotated as arogenate dehydratase.
   enzyme: arogenate dehydratase, encoded by AT1G08250; located in chloroplast; evidence: PMID 16415218, 17726025. Note: There are six genes in the Arabidopsis genome previously predicted as prephenate dehydratase based on sequence similarity. Warpeha et al.[PMID 16415218] demonstrated that PD1, encoded by one of the six genes, has prephenate dehydratase activity in vitro. However arogenate was not tested as an alternative substrate in that study. Thus it was not clear whether or not prephenate is the preferred substrate. Subsequently, Cho et al.[PMID 17726025] expressed all six genes in E. coli and analyzed enzyme activities of the recombinant proteins. It was shown that three of them (AT2G27820, AT3G44720, At5G22630) lack any detectable activity towards prephenate, and the other three had significantly higher activity with arogenate than prephenate. The catalytic efficiency (Kcat/Km) for arogenate was 98-, 28- and 32-fold higher than that of prephenate when tested with AT1G08250, AT1G11790 and At3G07630, respectively. Consequently all six genes were re-annotated as arogenate dehydratase.
   enzyme: Arogenate dehydratase 3, chloroplastic, encoded by AT2G27820; evidence: PMID 16415218, 17726025. Note: There are six genes in the Arabidopsis genome previously predicted as prephenate dehydratase based on sequence similarity. Warpeha et al. demonstrated that PD1, encoded by one of the six genes, has prephenate dehydratase activity[PMID 16415218] in vitro. However arogenate was not tested as an alternative substrate in that study. Thus it was not clear whether or not prephenate is the preferred substrate. Subsequently, Cho et al.[PMID 17726025] expressed all six genes in E. coli and analyzed enzyme activities of the recombinant proteins. It was shown that three of them (AT2G27820, AT3G44720, At5G22630) lack any detectable activity towards prephenate, and the other three had significantly higher activity with arogenate than prephenate. The catalytic efficiency (Kcat/Km) for arogenate was 98-, 28- and 32-fold higher than that of prephenate when tested with AT1G08250, AT1G11790 and At3G07630, respectively. Consequently all six genes were re-annotated as arogenate dehydratase.
   enzyme: Arogenate dehydratase/prephenate dehydratase 1, chloroplastic, encoded by AT1G11790; evidence: PMID 16415218, 17726025. Note: There are six genes in the Arabidopsis genome previously predicted as prephenate dehydratase based on sequence similarity. Warpeha et al.[PMID 16415218] demonstrated that PD1, encoded by one of the six genes, has prephenate dehydratase activity in vitro. However arogenate was not tested as an alternative substrate in that study. Thus it was not clear whether or not prephenate is the preferred substrate. Subsequently, Cho et al.[PMID 17726025] expressed all six genes in E. coli and analyzed enzyme activities of the recombinant proteins. It was shown that three of them (AT2G27820, AT3G44720, At5G22630) lack any detectable activity towards prephenate, and the other three had significantly higher activity with arogenate than prephenate. The catalytic efficiency (Kcat/Km) for arogenate was 98-, 28- and 32-fold higher than that of prephenate when tested with AT1G08250, AT1G11790 and At3G07630, respectively. Consequently all six genes were re-annotated as arogenate dehydratase.
2. L-tyrosine + 3-phenyl-2-oxopropanoate <=> 3-(4-hydroxyphenyl)pyruvate + L-phenylalanine (EC 2.6.1.57)
   no enzyme is linked to this step in the database

Genes (9): ADT2, ADT6, PD1, ADT1, TAT7, ACS10, ACS12, TAA1, PDS1

The pathway described above is: L-phenylalanine biosynthesis III (cytosolic, plants)

Identifier: PWY-7432
Pathway class: L-phenylalanine Biosynthesis
References: PMID 22554242, 20035037, 24270997, 20065117

Summary:
Phenylalanine is one of the three proteinogenic aromatic amino acids that are produced only in plants and microorganisms. It is a central metabolite, and plants direct up to 30% of the carbon flux from photosynthesis towards its biosynthesis [PMID 22554242]. Moreover, L-phenylalanine is precursor of a plethora of secondary metabolites involved in plant defense (e.g. flavonoids [PMID 11743081, 22404468]), signaling and protection (e.g. isoflavonoids [PMID 12644640, 20921162]), reproduction (e.g. phenylpropanoids and volatiles [PMID 20035037]) and general plant fitness (e.g. vitamin E, plastoquinone, and suberin). The biosynthesis of L-phenylalanine has been known to comprise two major pathways, a plant pathway via L-arogenate, which has been claimed to occur exclusively in plastids (L-phenylalanine biosynthesis II) and the microbial pathway via 3-phenyl-2-oxopropanoate (L-phenylalanine biosynthesis I). However, this all-plastidal paradigm was challenged when a cytosolic EC 2.6.1.57 (G-17921), was detected in Petunia x hybrida that significantly contributed to the cellular L-phenylalanine biosynthesis. The enzyme exhibited an unusual substrate preference for L-tyrosine as amino donor and 3-phenyl-2-oxopropanoate as the acceptor, forming L-phenylalanine and 3-(4-hydroxyphenyl)pyruvate. Although PPY-AT also could utilize L-glutamate for L-phenylalanine formation, the catalytic efficiency of that reaction was lower. The aminotransferase also catalyzed the corresponding reverse reactions, but with considerably less activity. The new cytosolic aromatic amino acid transaminase step was discussed as mediator for the interconnection of L-tyrosine catabolism and L-phenylalanine anabolism, adding another level of complexity to L-phenylalanine metabolism in plants [PMID 24270997]. The same activities were also carried out by an aromatic amino acid transaminase from Cucumis melo [PMID 24270997]. That enzyme had been previously reported to be involved in the formation of L-phenylalanine-derived volatiles [PMID 20065117]. The generated 3-(4-hydroxyphenyl)pyruvate produced in the forward reaction with 3-phenyl-2-oxopropanoate and L-tyrosine has been proposed to be involved in the formation of homogentisate, which serves as a precursor for vitamin E (tocopherols and tocotrienols) biosynthesis (e.g. vitamin E biosynthesis (tocotrienols)) [PMID 24270997]. It should be noted that the first enzymatic step in the pathway,, catalyzed by EC 4.2.1.51, remains to be elucidated, although the catalytic activity was described in extracts from Petunia petals [PMID 24270997].
